Organism: Homo sapiens

Regulation collected from pathway and interaction resources:
- Transcription factors without a cited paper, each regulates transcription of [this gene product]: STAT1 [KEGG, PAZAR, DoRothEA confidence A]

Intercellular roles and location: intracellular

Target: ZNF343
Identifier: Q6P1L6
Protein name: Zinc finger protein 343